eticlopride
Macaca mulatta, Comparative Toxicogenomics Database, MeSH C045989

Interactions in context:
- eticlopride binds to and results in decreased activity of DRD3 protein (PMID 10591881)
- [eticlopride binds to and results in decreased activity of DRD3 protein] which affects the susceptibility to Cocaine (PMID 10591881)
